MNXR150981: (4-{4-[2-(gamma-L-glutamylamino)ethyl]phenoxymethyl}furan-2-yl)methanamine synthase

Reaction: diphosphate + (4-{4-[2-(gamma-L-glutamylamino)ethyl]phenoxymethyl}furan-2-yl)methanamine = gamma-L-glutamyltyramine + [5-(aminomethyl)furan-3-yl]methyl diphosphate
Mass and charge balanced.
Compounds:
- diphosphate (MNXM11; chebi:33019), HO7P2, charge -3, SMILES [H]OP(=O)([O-])OP(=O)([O-])[O-]
- (4-{4-[2-(gamma-L-glutamylamino)ethyl]phenoxymethyl}furan-2-yl)methanamine (MNXM726027; chebi:88055), C19H26N3O5, charge 1, SMILES [NH3+]CC1=CC(COC2=CC=C(CCNC(=O)CC[C@H]([NH3+])C(=O)[O-])C=C2)=CO1
- gamma-L-glutamyltyramine (MNXM146283; chebi:83425), C13H18N2O4, charge 0, SMILES [NH3+][C@@H](CCC(=O)NCCC1=CC=C(O)C=C1)C(=O)[O-]
- [5-(aminomethyl)furan-3-yl]methyl diphosphate (MNXM147846; chebi:88054), C6H9NO8P2, charge -2, SMILES [NH3+]CC1=CC(COP(=O)([O-])OP(=O)([O-])[O-])=CO1
EC numbers: 2.5.1.131 ((4-{4-[2-(gamma-L-glutamylamino)ethyl]phenoxymethyl}furan-2-yl)methanamine synthase)

The same reaction in each source database:
- KEGG R11040 ((4-{4-[2-(gamma-L-glutamylamino)ethyl]phenoxymethyl}furan-2-yl)methanamine synthase): [5-(Aminomethyl)furan-3-yl]methyl diphosphate + gamma-Glutamyltyramine <=> (4-{4-[2-(gamma-L-Glutamylamino)ethyl]phenoxymethyl}furan-2-yl)methanamine + Diphosphate
- MetaCyc RXN-15945: gamma-glutamyltyramine + [5-(aminomethyl)furan-3-yl]methyl diphosphate => (4-{4-[2-(gamma-L-glutamylamino)ethyl]phenoxymethyl}furan-2-yl)methanamine + diphosphate
- Rhea 47840: gamma-L-glutamyltyramine + [5-(aminomethyl)furan-3-yl]methyl diphosphate = (4-{4-[2-(gamma-L-glutamylamino)ethyl]phenoxymethyl}furan-2-yl)methanamine + diphosphate
- ModelSEED rxn41725: gamma-glutamyltyramine + 5-(aminomethyl)-3-furanmethanol diphosphate = PPi + H+ + 4-[N-gamma-L-glutamyl-)-p-(beta-aminoethyl)phenoxy-methyl]-2-(aminomethyl)furan
